xiongshao
Homo sapiens, Comparative Toxicogenomics Database, MeSH C528128

Xiongshao results in increased expression of mRNA:
- FGF2, VEGFA (PMID 22057413)

Xiongshao results in increased expression of protein:
- FGF2, VEGFA (PMID 22057413)

Xiongshao affects the secretion of protein:
- IL6, TNF (PMID 21994025)

Xiongshao affects the expression of protein:
- ICAM1 (PMID 21994025)

Interactions in context:
- [xiongshao co-treated with huanglian] affects the expression of and affects the secretion of ICAM1 protein (PMID 21994025)
- [xiongshao co-treated with huanglian] affects the secretion of IL6 protein (PMID 21994025)
- [xiongshao co-treated with huanglian] affects the expression of SELE protein (PMID 21994025)
- [xiongshao co-treated with huanglian] affects the secretion of TNF protein (PMID 21994025)

Effects on cell and tissue processes:
- [xiongshao co-treated with huanglian] affects inflammatory response, in Human Umbilical Vein Endothelial Cells (PMID 21994025)
- xiongshao results in increased mitotic S phase, in Human Umbilical Vein Endothelial Cells (PMID 22057413)
- xiongshao results in increased positive regulation of angiogenesis, in Human Umbilical Vein Endothelial Cells (PMID 22057413)
- xiongshao results in increased positive regulation of blood vessel endothelial cell migration, in Human Umbilical Vein Endothelial Cells (PMID 22057413)
- xiongshao results in increased positive regulation of cell population proliferation, in Human Umbilical Vein Endothelial Cells (PMID 22057413)
- xiongshao results in increased positive regulation of G1/S transition of mitotic cell cycle, in Human Umbilical Vein Endothelial Cells (PMID 22057413)
